# SETD3
Organism: Homo sapiens
Identifier: Q86TU7
Protein name: Actin-histidine N-methyltransferase

Regulation collected from pathway and interaction resources:
1. FOXP3 (Forkhead box protein P3) regulates transcription of SETD3 [HTRIdb; PMID 20554955]

Intercellular roles and location: intracellular